tyrosine biosynthesis II (TYRSYN2)

Organism: Pseudomonas aeruginosa PAO1
Source: PAMDB

Proteins:
phenylalanine-4-hydroxylase phenylalanine 4-monooxygenase (phhA, PA0872)

Metabolites:
Oxygen; L-Phenylalanine; L-Tyrosine; 4α-hydroxy-tetrahydrobiopterin